Ahcyl2 (S-adenosylhomocysteine hydrolase-like 2)
Mus musculus, PhosphoSitePlus regulatory sites

Protein type: Amino Acid Metabolism - cysteine and methionine; EC 3.3.1.1; Hydrolase; Motility/polarity/chemotaxis; Other Amino Acids Metabolism - selenoamino acid
UniProt: Q68FL4

Modified sites with a known effect (4):
- S151 phosphorylation: RSLSRSIsQSSTDSY | function: molecular association, regulation | protein binding: SLC4A4 (induced) | note: S149 and T172 are also involved in activation of SLCA4 | PMID 27382360
- S154 phosphorylation: SRSISQSsTDSYSSA | function: molecular association, regulation | protein binding: SLC4A4 (induced) | note: S149 and T172 are also involved in activation of SLCA4 | PMID 27382360
- S157 phosphorylation: ISQSSTDsYSSAASY | function: molecular association, regulation | protein binding: SLC4A4 (induced) | note: S149 and T172 are also involved in activation of SLCA4 | PMID 27382360
- S160 phosphorylation: SSTDSYSsAASYTDS | function: molecular association, regulation | protein binding: SLC4A4 (induced) | note: S149 and T172 are also involved in activation of SLCA4 | PMID 27382360
